MNXR113599: (13E)-8alpha-hydroxylabd-13-en-15-yl-diphosphate diphosphate-lyase (sclareol forming)

Reaction: diphosphate + sclareol = 8-hydroxycopalyl diphosphate + H2O
Mass and charge balanced.
Compounds:
- diphosphate (MNXM11; chebi:33019), HO7P2, charge -3, SMILES [H]OP(=O)([O-])OP(=O)([O-])[O-]
- sclareol (MNXM736950; chebi:9053), C20H36O2, charge 0, SMILES C=C[C@](C)(O)CC[C@@H]1[C@@]2(C)CCCC(C)(C)[C@@H]2CC[C@@]1(C)O
- 8-hydroxycopalyl diphosphate (MNXM4530; chebi:64283), C20H35O8P2, charge -3, SMILES C/C(=C\COP(=O)([O-])OP(=O)([O-])[O-])CC[C@@H]1[C@@]2(C)CCCC(C)(C)[C@@H]2CC[C@@]1(C)O
- H2O (WATER; mnx:WATER), H2O, charge 0, SMILES [H]O[H]
EC numbers: 4.2.3.141 (sclareol synthase)

The same reaction in each source database:
- KEGG R10241 ((13E)-8alpha-hydroxylabd-13-en-15-yl-diphosphate diphosphate-lyase (sclareol forming); copal-8-ol-diphosphate diphosphate-lyase (sclareol-forming)): C20270 + H2O <=> Sclareol + Diphosphate
- MetaCyc RXN-9454 (GGPP:sclareol cyclase; geranylgeranyl pyrophosphate-sclareol cyclase; geranylgeranyl pyrophosphate:sclareol cyclase; geranylgeranyl-diphosphate diphosphohydrolase (sclareol-forming)): (13E)-8alpha-hydroxylabd-13-en-15-yl diphosphate + H2O => sclareol + diphosphate
- Rhea 34459: 8-hydroxycopalyl diphosphate + H2O = sclareol + diphosphate
- ModelSEED rxn40098 ((13E)-8alpha-hydroxylabd-13-en-15-yl-diphosphate-lyase (sclareol forming); copal-8-ol-diphosphate diphosphate-lyase (sclareol-forming)): H2O + (13E)-8alpha-hydroxylabda-13-en-15-yl diphosphate = PPi + H+ + Sclareol
